hsd20b2 (ZFIN:ZDB-GENE-030804-21)
GO-CAM causal activity model. Organism: Danio rerio.

Annotated activities:
- hsd20b2 has androstan-3-alpha,17-beta-diol dehydrogenase (NAD+) activity [PMID 22061621]
- hsd20b2 acts causally upstream of or within multicellular organismal response to stress [PMID 23349977]
Other statements:
- hsd20b2 (located in endoplasmic reticulum) [PMID 22061621]